Galactose metabolism in Escherichia coli (strain SMS-3-5 / SECEC)

Class: Carbohydrate metabolism

Member: Galactokinase, gene galK (EcSMS35_0780), UniProt B1LM48, EC 2.7.1.6
  alpha-D-galactose + ATP = alpha-D-galactose 1-phosphate + ADP + H(+) [RHEA:13553]
  Location: Cytoplasm
  Function: Catalyzes the transfer of the gamma-phosphate of ATP to D-galactose to form alpha-D-galactose-1-phosphate (Gal-1-P).
  Evidence for the pathway: by sequence model
